Organism: Homo sapiens

Regulation collected from pathway and interaction resources:
1. AR (Androgen receptor) regulates transcription of [this gene product] [HTRIdb; PMID 20610535]

Intercellular roles and location: ecm, extracellular, secreted

Target: ECM2
Identifier: O94769
Protein name: Extracellular matrix protein 2